Pathway figure: Phylogenomics of Sterol Synthesis: Insights into the Origin, Evolution, and Diversity of a Key Eukaryotic Feature
Paper: Phylogenomics of Sterol Synthesis: Insights into the Origin, Evolution, and Diversity of a Key Eukaryotic Feature. Elie Desmond, et al. Genome Biol Evol. 2009;1:364-381. PMC2817430, F1
Automatic matches of the figure's words to Homo sapiens gene names (unchecked): KLHL27, C5, LSS, TM7SF2, NSDHL, ERG28, EBP, DHCR7, DHCR24

Caption: (A) Canonical pathways of sterol synthesis leading to land plants, fungi, and vertebrate sterols. Upstream of squalene, the mevalonate (MVA) and 2-C-methyl-D-erythrol 4-phosphate (MEP) ways leading to IPP are shown. Downstream of squalene, the bacterial pathway of hopanoid synthesis via SHC is also indicated. (B) Numbering of carbons and cycles of steroids. (C) Table indicating the names and EC numbers of fungi, vertebrates, and land plants genes corresponding to each step of the pathway shown in (A). The red box indicates that the gene performing C-3 ketoreduction is still unknown in land plants.
